# Olacaftor (USAN/INN)
KEGG drug D11402

## Properties
  Formula: C29H34FN3O4S
  Exact mass: 539.2254
  Mol weight: 539.66

## Efficacy
  CFTR modulator

## Targets
  CFTR (ABCC7)

## Pathways of the targets
  ABC transporters (hsa02010)

## Classification
  Target-based classification of drugs > Transporters > ABC transporters > ABCC subfamily > CFTR (ABCC7)

## Comment
  Treatment of cystic fibrosis

## Cross-references
  CAS: 1897384-89-2
  PubChem: 384585380
